TMEM89 (Homo sapiens): relations recorded in Comparative Toxicogenomics Database

TMEM89 is affected by 17beta-estradiol [PMID 31614463]; 4,4'-sulfonyldiphenol [PMID 31601247]; Resveratrol [PMID 23557933]; aristolochic acid A [PMID 33212167]; benzo[a]pyrene [PMID 27901495]; bisphenol F [PMID 31601247]; fulvestrant [PMID 31601247]; gold molecular entity [PMID 34973136]; paracetamol [PMID 22230336, 26690555]; silicon dioxide [PMID 25895662]; sodium arsenite [PMID 29301061]; valproic acid [PMID 29154799].